Causal activity model. Organism: Danio rerio.

1. activity of cdk9 [mutant phenotype: PMID 27715402]
   is causally upstream of or within cell population proliferation [mutant phenotype: PMID 27715402]

Gene products: cdk9

Model: cell population proliferation enabled by cdk9 (D.rerio)